brepocitinib
Type: synthetic organic, approved drug

Targets:
Janus kinase 1 [JAK1] (inhibitor, inhibition; pIC50 7.8; human; PMID 30113844)
Janus kinase 2 [JAK2] (inhibitor, inhibition; pIC50 7.1; human; PMID 30113844)
Janus kinase 3 [JAK3] (inhibitor, inhibition; pIC50 5.2; human; PMID 30113844)
tyrosine kinase 2 [TYK2] (inhibitor, inhibition; pIC50 7.6; human; PMID 30113844)